ADP-D-ribose(2-)
Type: small molecule
Organism: Homo sapiens
Identifier: CHEBI:57967

Curated causal relations that act on it:
MACROD2 (ADP-ribose glycohydrolase MACROD2) up-regulates the quantity of ADP-D-ribose(2-) (small molecule) by chemical modification.
  Evidence (PMID 32257385; Homo sapiens): MACROD2 is a protein-coding gene located at a fragile site on human chromosome 20. The MACROD2 protein is a deacetylase involved in the removal of ADP-ribose from mono-ADP-ribosylated proteins

2''-O-acetyl-ADP-D-ribose(2-) (small molecule) up-regulates the quantity of ADP-D-ribose(2-) (small molecule) as its precursor.
  Evidence (PMID 32257385; Homo sapiens): MACROD2 is a protein-coding gene located at a fragile site on human chromosome 20. The MACROD2 protein is a deacetylase involved in the removal of ADP-ribose from mono-ADP-ribosylated proteins